Organism: Rattus norvegicus
Source: CORUM 5.0

Subunits:
1. Fkbp1a
2. Itpr1
3. Ppp3ca
4. Ppp3r1

Complex: Calcineurin-Fkbp1a-Itpr1 complex